MNXR183671: reaction in the MetaNetX namespace

Reaction: N-(beta-D-glucosyl)-(indol-3-yl)acetyl-L-glutamate = Indole-3-acetyl-L-glutamic acid + Glucosylated-Glucose-Acceptors
Not balanced or not checked.

The same reaction in each source database:
- ModelSEED rxn40794: Glucosylated-Glucose-Acceptors + IAA-Glu = IAA-Glu-N-Glc
